Pathway figure: B Lineage Cells in ANCA-Associated Vasculitis
Paper: B Lineage Cells in ANCA-Associated Vasculitis. Ana Merino-Vico, et al. Int J Mol Sci. 2022 Jan;23(1):387. PMC8745114, F1
Candidate Homo sapiens genes, from OCR of the figure and alias matching: BCR, GC, PC
Candidate Mus musculus genes, from OCR of the figure and alias matching: Bcr, Gc, pc

Caption: B cell lineage development and altered B cell populations in ANCA-associated vasculitis (AAV). Schematic representation of human B lineage cell differentiation. Beige boxes highlight the effects of AAV on the indicated cell populations. The extra-follicular pathway of B cell differentiation is not shown for simplicity. Transitional B cells migrate into secondary lymphoid organs, where they differentiate into innate-like B1, marginal zone B (MZB) cells, or naive B cells. Naive B cells enter lymph nodes and become follicular B cells, and it is within the follicle that a T-cell dependent response triggers the formation of germinal centers (GCs). During the GC reaction, the GC B cell may generate memory B cells (Bmem), plasmablasts, or plasma cells (PCs), which reduce the pathogenic anti-neutrophil cytoplasmic antibodies (ANCAs). PCs may be short- or long-lived and home to the bone marrow, whereas Bmem egress into the periphery. B regulatory cells (Breg) may arise from almost all B cell lineage populations. All the aforementioned B cell populations have been found to be dysregulated in AAV, being increased or decreased, as shown by the arrows in the beige boxes. Abbreviations: PR3 (proteinase 3), BCR (B cell receptor).
